Thermodynamics of the reactions of (R,R)-butanediol dehydrogenase (EC 1.1.1.4), NIST TECRDB

(R,R)-2,3-butanediol(aq) + NAD(aq) = (R)-acetoin(aq) + NADH(aq)
  Strecker H.J.; Harary I.; J. Biol. Chem.; 211 263 (1954). Method: spectrophotometry. Buffer: phosphate (0.05 mol dm-3) and Tris (0.05 mol dm-3).
  - K' 0.0668, T 300.15 K, pH 8.4, rating B
  - K' 0.00723, T 300.15 K, pH 7.4, rating B